ENTPD1-AS1 (Homo sapiens): relations recorded in Comparative Toxicogenomics Database

ENTPD1-AS1 is affected by avobenzone [PMID 31016361]; benzo[a]pyrene [PMID 26238291]; bisphenol A [PMID 31601247]; fulvestrant [PMID 31601247]; propofol [PMID 35238236]; sodium arsenite [PMID 34032870].